Pathway: phospholipid metabolism
Organism: Wolbachia sp. subsp. Brugia malayi (strain TRS)

Class: Lipid metabolism

Member: Phosphate acyltransferase, gene plsX (Wbm0615), UniProt Q5GS21, EC 2.3.1.274
  a fatty acyl-[ACP] + phosphate = an acyl phosphate + holo-[ACP] [RHEA:42292]
  Location: Cytoplasm
  Evidence for the pathway: by sequence model
Member: Glycerol-3-phosphate acyltransferase, gene plsY (Wbm0423), UniProt Q5GSL3, EC 2.3.1.275
  an acyl phosphate + sn-glycerol 3-phosphate = a 1-acyl-sn-glycero-3-phosphate + phosphate [RHEA:34075]
  Location: Cell membrane; Multi-pass membrane protein
  Function: Catalyzes the transfer of an acyl group from acyl-phosphate (acyl-PO(4)) to glycerol-3-phosphate (G3P) to form lysophosphatidic acid (LPA). This enzyme utilizes acyl-phosphate as fatty acyl donor, but not acyl-CoA or acyl-ACP.
  Evidence for the pathway: by sequence model
